Target: BRK1
Organism: Homo sapiens
Identifier: Q8WUW1
Protein name: Protein BRICK1

Regulation collected from pathway and interaction resources:
- CYFIP1 (Cytoplasmic FMR1-interacting protein 1) inhibits BRK1 [HINT, Wang; PMID 21107423, 24439376, 33961781, 36114192]
- BAIAP2 (BAR/IMD domain-containing adapter protein 2) activates BRK1 [HINT, Wang; PMID 33961781, 35271311]
- Signalling regulators without a cited paper, each activates BRK1: ABL1, RAC1 [Wang]
- Signalling regulators without a cited paper, each inhibits BRK1: NCKAP1L [Wang]
- HIF1A (Hypoxia-inducible factor 1-alpha) regulates transcription of BRK1 [HTRIdb; PMID 19828020]
- NRF1 (Nuclear respiratory factor 1) represses transcription of BRK1 [ExTRI, SIGNOR; PMID 23939472]
- Binding partners, no direction known: ABI1 [HINT, Wang; PMID 26496610, 33961781]; ABI2 [HINT, Lit-BM-17, Wang; PMID 19363480, 21107423, 24439376, 33961781, 36114192]; CYFIP2 [HPRD, Wang; PMID 8605018]; DTNBP1 [HINT, IntAct; PMID 33961781, 25416956]; HSBP1 [HINT, HuRI, IntAct; PMID 33961781, 32296183]; MRFAP1 [HuRI, IntAct; PMID 32296183, 32814053]; NCKAP1 [HINT, HPRD, Wang; PMID 24439376, 33961781, 35271311, 8605018]; NDEL1 [HINT, HuRI, IntAct; PMID 33961781, 31413325, 32296183, 32814053]; RNF20 [HINT, IntAct; PMID 33961781, 32814053]; WASF1 [HINT, HPRD, SPIKE, Wang; PMID 12181570, 19363480, 21107423, 24439376, 33961781, 35271311, 36114192, 8605018]; WASF2 [HINT, Wang; PMID 33961781, 35271311]

Intercellular roles and location: intracellular